A drug

[Properties]
  Component: (Dolutegravir sodium | Dolutegravir), Lamivudine

[Efficacy]
  Antiviral

[Diseases]
  HIV-1 infection

[Targets]
  HIV-1 reverse transcriptase
  HIV-1 integrase

[Pathways of the targets]
  Viral genome structure (ko03230)
  Viral replication (ko03240)
  Viral life cycle - HIV-1 (ko03250)

[Interactions]
  Transporter inhibition: SLC22A2, SLC47A1 [hsa:55244]

[Class]
  Antiviral
  DG03107  Anti-HIV agent

Name of this drug: Dolutegravir and lamivudine
KEGG drug D11522
Also called: Dovato (TN)

[Classification]
  Anatomical Therapeutic Chemical (ATC) classification > J ANTIINFECTIVES FOR SYSTEMIC USE > J05 ANTIVIRALS FOR SYSTEMIC USE > J05A DIRECT ACTING ANTIVIRALS > J05AR Antivirals for treatment of HIV infections, combinations > J05AR25 Lamivudine and dolutegravir
  USP drug classification > Antivirals > Anti-HIV Combinations > Dolutegravir Sodium/ Lamivudine
  Therapeutic category of drugs in Japan > 6  Agents against pathologic organisms and parasites > 62  Chemotherapeutics > 625  Antivirals > 6250  Antivirals
  Drug groups > Antiviral > DG03107  Anti-HIV agent
  Drug classes > Antiviral > DG03107  Anti-HIV agent
  Antimicrobials > Antivirals > Genome replication inhibitor > HIV integrase inhibitor
  New drug approvals in Europe [br08329.html] > European public assessment reports (EPAR) authorised medicine

[Comment]
  Therapeutic category: 6250
  ATC code: J05AR25
  Product: D11522<JP/US>

[Cross-references]
  PubChem: 384585498
